Caption: Summary Model of Reinstatement Related BNST and VTA Connectivity. CRF+ neurons modulate the activity of VTA-projecting BNST neurons. Evidence (Kudo et al., ) shows that at least three types of VTA-projecting neurons are located in the BNST: (1) a GABAergic projection (∼90% of all BNST projection neurons) that selectively innervates VTA GABA neurons to provide disinhibition of VTA DA neurons; (2) a glutamatergic (Glut) projection that selectively targets VTA DA neurons; and (3) a mixed GABA/Glut projection that also targets VTA DA neurons. These projection neuron populations may exist in both the dorsal and ventral BNST subregions (d and vBNST, respectively) and each projection pathway may have distinct and coordinated responses to chronic drug exposure, withdrawal, and reinstatement. Coordinated activity of dBNST and vBNST projection neurons is likely regulated by dBNST interneurons, of which CRF+ neurons may be a critical component. This local CRF neuron coordination of BNST activity might also be altered by chronic exposure and withdrawal and may be an important target for the prevention of relapse-like behaviors.
Paper: Emerging Role for Corticotropin Releasing Factor Signaling in the Bed Nucleus of the Stria Terminalis at the Intersection of Stress and Reward. Yuval Silberman, et al. Front Psychiatry. 2013;4:42. PMC3665954, F2
Pathway figure: Summary Model of Reinstatement Related BNST and VTA Connectivity
